Organism: Rubrobacter xylanophilus (strain DSM 9941 / JCM 11954 / NBRC 16129 / PRD-1)

Sub-pathway: UDP from UMP (UMPK route)
Step 1 of 1: Uridylate kinase, gene pyrH (Rxyl_1400), UniProt Q1AW66, EC 2.7.4.22
  UMP + ATP = UDP + ADP [RHEA:24400]
  Regulation: Allosterically activated by GTP. Inhibited by UTP.
  Location: Cytoplasm
  Function: Catalyzes the reversible phosphorylation of UMP to UDP.
  Evidence for the pathway: by sequence model

Sub-pathway: CTP from UDP
Step 2 of 2: CTP synthase, gene pyrG (Rxyl_1448), UniProt Q1AW18, EC 6.3.4.2
  UTP + L-glutamine + ATP + H2O = CTP + L-glutamate + ADP + phosphate + 2 H(+) [RHEA:26426]
  L-glutamine + H2O = L-glutamate + NH4(+) [RHEA:15889]
  UTP + NH4(+) + ATP = CTP + ADP + phosphate + 2 H(+) [RHEA:16597]
  Regulation: Allosterically activated by GTP, when glutamine is the substrate; GTP has no effect on the reaction when ammonia is the substrate. The allosteric effector GTP functions by stabilizing the protein conformation that binds the tetrahedral intermediate(s) formed during glutamine hydrolysis. Inhibited by the product CTP, via allosteric rather than competitive inhibition.
  Evidence for the pathway: by sequence model

Pathway: CTP biosynthesis via de novo pathway (pyrimidine metabolism) in Rubrobacter xylanophilus (strain DSM 9941 / JCM 11954 / NBRC 16129 / PRD-1).
